Caption: When glycolysis helps and when it exacerbates epilepsy. (A) When glycolysis improves epilepsy. Glycolysis can be valuable because the serine/glycine pathway is promoted. A step in the pathway produces 3 phosphoglycerate which leads to serine/glycine synthesis. By activating the enzyme phosphoglycerate dehydrogenase (PHDGH), glutamate levels may be reduced and both serine and glycine should be increased (double arrows). Thevissen et al3 provide evidence that clioquinol (dotted arrow) can activate PHDGH and therefore may be an antiseizure therapy in epilepsy, possibly by reducing glutamate, increasing glycine, or other mechanisms. (B) When glycolysis exacerbates epilepsy. Individuals who have DRE often benefit from the ketogenic diet, which reduces carbohydrates and therefore reduces glycolysis. One outcome is the tricarboxylic acid (TCA) cycle is reduced as oxaloacetate is shunted to gluconeogenesis, leading to increased acetyl CoA. Another outcome is dietary fats and proteins, which replace carbohydrates, are metabolized to acetyl CoA. Both outcomes lead to an accumulation of acetyl CoA which drives formation of ketones
Paper: Clioquinol “Sweetens the Pot” for Drug-Resistant Epilepsy—With an After Taste. Helen E. Scharfman, et al. Epilepsy Curr. 2026;26(1). PMC12629957, F1
Pathway figure: When glycolysis helps and when it exacerbates epilepsy
